Lapatinib (part 1 of 2)
Homo sapiens, Comparative Toxicogenomics Database, MeSH D000077341

Lapatinib results in decreased activity of protein:
- AKT1, EGFR, ERBB2, ESR1 (PMID 15665275)
- CYP1A1, CYP1B1 (PMID 33814510)
- MAPK1, MAPK3 (PMID 25221644)
- ABCB11 (PMID 20829430)
- ABCB4 (PMID 28437613)
- ERBB3 (PMID 19509167)
- UGT1A3 (PMID 31299240)

Lapatinib results in decreased expression of protein:
- AKT1, BIRC5, ERBB2, MAPK1, MAPK3 (PMID 16091755)
- CCNA2, MCM7 (PMID 25221644)
- TOP1, TOP2A (PMID 37788138)
- BCL2 (PMID 29387217)
- CCND1 (PMID 15665275)

Lapatinib results in decreased phosphorylation of protein:
- ERBB2, MAPK1, MAPK3 (PMID 20701607)
- AKT1 (PMID 19509167)

Lapatinib results in increased expression of protein:
- BAX (PMID 29387217)
- CDKN1B (PMID 15665275)
- H2AX (PMID 37788138)

Lapatinib results in increased activity of protein:
- CASP3, CASP7, CASP9 (PMID 37788138)

Lapatinib results in increased cleavage of protein:
- CASP3, CASP9 (PMID 29387217)
- PARP1 (PMID 25221644)

Lapatinib metabolite results in increased expression of mRNA:
- HMOX1, NQO1, SOD2 (PMID 26958860)

Lapatinib results in decreased expression of protein modified form:
- AKT1, ERBB3 (PMID 19435893)

Lapatinib results in increased secretion of protein:
- GPT (PMID 29655783)
- LDHA (PMID 37660997)

Lapatinib metabolite results in increased activity of protein:
- NFE2L2 (PMID 26958860)

Interactions in context:
- Lapatinib inhibits the reaction [ABCB1 protein results in increased export of and results in decreased susceptibility to Doxorubicin] (PMID 18829547)
- Lapatinib inhibits the reaction [azidoprazosin binds to ABCB1 protein] (PMID 18829547)
- Lapatinib promotes the reaction [ABCB1 protein results in increased hydrolysis of Adenosine Triphosphate] (PMID 18829547)
- Lapatinib inhibits the reaction [ABCG2 gene mutant form results in increased export of and results in decreased susceptibility to Mitoxantrone] (PMID 18829547)
- Lapatinib inhibits the reaction [ABCG2 protein results in decreased susceptibility to Topotecan] (PMID 18829547)
- Lapatinib inhibits the reaction [ABCG2 protein results in increased export of and results in decreased susceptibility to Mitoxantrone] (PMID 18829547)
- Lapatinib inhibits the reaction [ABCG2 protein results in increased export of Methotrexate] (PMID 18829547)
- Lapatinib inhibits the reaction [ABCG2 protein results in increased transport of estradiol-17 beta-glucuronide] (PMID 18829547)
- Lapatinib inhibits the reaction [azidoprazosin binds to ABCG2 protein] (PMID 18829547)
- Lapatinib promotes the reaction [ABCG2 protein results in increased hydrolysis of Adenosine Triphosphate] (PMID 18829547)
- [Lapatinib results in decreased susceptibility to Lapatinib] which results in increased expression of ACTA2 protein (PMID 26643609)
- Niclosamide inhibits the reaction [[Lapatinib results in decreased susceptibility to Lapatinib] which results in increased expression of ACTA2 protein] (PMID 26643609)
- [Bortezomib co-treated with Lapatinib] results in decreased phosphorylation of AKT1 protein (PMID 20701607)
- Lapatinib inhibits the reaction [CXCL8 protein promotes the reaction [[sodium arsenite results in increased abundance of Arsenic] which results in increased phosphorylation of AKT1 protein]] (PMID 33396024)
- Lapatinib inhibits the reaction [sodium arsenite results in increased phosphorylation of AKT1 protein] (PMID 32890875)
- [Lapatinib results in decreased susceptibility to Lapatinib] which results in increased expression of ALDH1A1 protein (PMID 26643609)
- 2-(4-nitrophenyl)-4-(4-fluorophenyl)-5-(4-pyridinyl)-1H-imidazole inhibits the reaction [Lapatinib results in increased expression of BAX protein] (PMID 29387217)
- Lapatinib inhibits the reaction [sodium arsenite results in decreased expression of BAX protein] (PMID 32890875)
- SB 203580 inhibits the reaction [Lapatinib inhibits the reaction [sodium arsenite results in decreased expression of BAX protein]] (PMID 32890875)
- AKT activator SC79 inhibits the reaction [Lapatinib inhibits the reaction [sodium arsenite results in decreased expression of BCL2 protein]] (PMID 32890875)
- AKT activator SC79 inhibits the reaction [Lapatinib inhibits the reaction [sodium arsenite results in increased expression of BCL2 protein]] (PMID 32890875)
- Lapatinib inhibits the reaction [sodium arsenite results in increased expression of BCL2 protein] (PMID 32890875)
- SB 203580 inhibits the reaction [Lapatinib inhibits the reaction [sodium arsenite results in increased expression of BCL2 protein]] (PMID 32890875)
- Lapatinib inhibits the reaction [bafilomycin A1 results in increased expression of BNIP3 mRNA] (PMID 25981168)
- Lapatinib inhibits the reaction [concanamycin A results in increased expression of BNIP3 mRNA] (PMID 25981168)
- 2-(4-nitrophenyl)-4-(4-fluorophenyl)-5-(4-pyridinyl)-1H-imidazole inhibits the reaction [Lapatinib results in increased cleavage of CASP3 protein] (PMID 29387217)
- AKT activator SC79 inhibits the reaction [Lapatinib inhibits the reaction [sodium arsenite results in increased expression of CASP3 protein]] (PMID 32890875)
- Lapatinib inhibits the reaction [sodium arsenite results in increased expression of CASP3 protein] (PMID 32890875)
- SB 203580 inhibits the reaction [Lapatinib inhibits the reaction [sodium arsenite results in increased expression of CASP3 protein]] (PMID 32890875)
- 2-(4-nitrophenyl)-4-(4-fluorophenyl)-5-(4-pyridinyl)-1H-imidazole inhibits the reaction [Lapatinib results in increased cleavage of CASP9 protein] (PMID 29387217)
- [afimoxifene co-treated with Lapatinib] results in decreased expression of CCND1 protein (PMID 15665275)
- AKT activator SC79 inhibits the reaction [Lapatinib inhibits the reaction [sodium arsenite results in increased expression of CCND1 protein]] (PMID 32890875)
- ERBB2 protein affects the reaction [Lapatinib results in decreased expression of CCND1 protein] (PMID 25221644)
- [Genistein co-treated with Lapatinib] affects the reaction [[sodium arsenite results in increased abundance of Arsenic] which affects the expression of CCND1 protein] (PMID 33396024)
- Lapatinib affects the reaction [CXCL8 protein affects the reaction [[sodium arsenite results in increased abundance of Arsenic] which affects the expression of CCND1 protein]] (PMID 33396024)
- Lapatinib inhibits the reaction [sodium arsenite results in increased expression of CCND1 protein] (PMID 32890875)
- SB 203580 inhibits the reaction [Lapatinib inhibits the reaction [sodium arsenite results in increased expression of CCND1 protein]] (PMID 32890875)
- [afimoxifene co-treated with Lapatinib] promotes the reaction [CDKN1B protein binds to and results in decreased activity of [CCNE1 protein binds to CDK2 protein]] (PMID 15665275)
- Lapatinib promotes the reaction [CDKN1B protein binds to and results in decreased activity of [CCNE1 protein binds to CDK2 protein]] (PMID 15665275)
- [Lapatinib results in decreased susceptibility to Lapatinib] which results in decreased expression of CD24 protein (PMID 26643609)
- [Genistein co-treated with Lapatinib] inhibits the reaction [[sodium arsenite results in increased abundance of Arsenic] which results in increased expression of CD44 protein] (PMID 33396024)
- Lapatinib inhibits the reaction [CXCL8 protein promotes the reaction [[sodium arsenite results in increased abundance of Arsenic] which results in increased expression of CD44 protein]] (PMID 33396024)
- Lapatinib inhibits the reaction [[sodium arsenite results in increased abundance of Arsenic] which results in increased expression of CD44 protein] (PMID 33396024)
- [Lapatinib results in decreased susceptibility to Lapatinib] which results in increased expression of CD44 protein (PMID 26643609)
- [Genistein co-treated with Lapatinib] promotes the reaction [[sodium arsenite results in increased abundance of Arsenic] which results in decreased expression of CDH1 protein] (PMID 33396024)
- Lapatinib inhibits the reaction [CXCL8 protein promotes the reaction [[sodium arsenite results in increased abundance of Arsenic] which results in decreased expression of CDH1 mRNA]] (PMID 33396024)
- Lapatinib inhibits the reaction [CXCL8 protein promotes the reaction [[sodium arsenite results in increased abundance of Arsenic] which results in decreased expression of CDH1 protein]] (PMID 33396024)
- Lapatinib inhibits the reaction [sodium arsenite results in decreased expression of CDH1 protein] (PMID 32890875)
- Lapatinib inhibits the reaction [[sodium arsenite results in increased abundance of Arsenic] which results in decreased expression of CDH1 mRNA] (PMID 33396024)
- Lapatinib inhibits the reaction [[sodium arsenite results in increased abundance of Arsenic] which results in decreased expression of CDH1 protein] (PMID 33396024)
- [Lapatinib results in decreased susceptibility to Lapatinib] which results in decreased expression of CDH1 protein (PMID 26643609)
- Niclosamide inhibits the reaction [[Lapatinib results in decreased susceptibility to Lapatinib] which results in decreased expression of CDH1 protein] (PMID 26643609)
- [Lapatinib results in decreased susceptibility to Lapatinib] which results in increased expression of CDH2 protein (PMID 26643609)
- Niclosamide inhibits the reaction [[Lapatinib results in decreased susceptibility to Lapatinib] which results in increased expression of CDH2 protein] (PMID 26643609)
- Lapatinib inhibits the reaction [sodium arsenite results in increased expression of CDKN1A protein] (PMID 32890875)
- [afimoxifene co-treated with Lapatinib] results in increased expression of CDKN1B protein (PMID 15665275)
- Bortezomib promotes the reaction [Lapatinib results in increased expression of CDKN1B protein] (PMID 20701607)
- Lapatinib inhibits the reaction [sodium arsenite results in decreased expression of CDKN1B protein] (PMID 32890875)
- Lapatinib promotes the reaction [Bortezomib results in increased expression of CDKN1B protein] (PMID 20701607)
- Lapatinib affects the reaction [CXCL8 protein affects the reaction [[sodium arsenite results in increased abundance of Arsenic] which affects the expression of PCNA protein]] (PMID 33396024)
- Lapatinib inhibits the reaction [CXCL8 protein promotes the reaction [[sodium arsenite results in increased abundance of Arsenic] which results in increased expression of SNAI1 mRNA]] (PMID 33396024)
- Lapatinib inhibits the reaction [CXCL8 protein promotes the reaction [[sodium arsenite results in increased abundance of Arsenic] which results in increased expression of SNAI1 protein]] (PMID 33396024)
- Lapatinib inhibits the reaction [CXCL8 protein promotes the reaction [[sodium arsenite results in increased abundance of Arsenic] which results in increased expression of SNAI2 mRNA]] (PMID 33396024)
- Lapatinib inhibits the reaction [CXCL8 protein promotes the reaction [[sodium arsenite results in increased abundance of Arsenic] which results in increased expression of SNAI2 protein]] (PMID 33396024)
- Lapatinib inhibits the reaction [CXCL8 protein promotes the reaction [[sodium arsenite results in increased abundance of Arsenic] which results in increased expression of TWIST1 mRNA]] (PMID 33396024)
- Lapatinib inhibits the reaction [CXCL8 protein promotes the reaction [[sodium arsenite results in increased abundance of Arsenic] which results in increased expression of TWIST1 protein]] (PMID 33396024)
- Lapatinib inhibits the reaction [CXCL8 protein promotes the reaction [[sodium arsenite results in increased abundance of Arsenic] which results in increased expression of VIM mRNA]] (PMID 33396024)
- Lapatinib inhibits the reaction [CXCL8 protein promotes the reaction [[sodium arsenite results in increased abundance of Arsenic] which results in increased expression of VIM protein]] (PMID 33396024)
- Lapatinib inhibits the reaction [CXCL8 protein promotes the reaction [[sodium arsenite results in increased abundance of Arsenic] which results in increased phosphorylation of MAPK1 protein]] (PMID 33396024)
- Lapatinib inhibits the reaction [CXCL8 protein promotes the reaction [[sodium arsenite results in increased abundance of Arsenic] which results in increased phosphorylation of MAPK3 protein]] (PMID 33396024)
- Lapatinib inhibits the reaction [CXCL8 protein promotes the reaction [[sodium arsenite results in increased abundance of Arsenic] which results in increased phosphorylation of STAT3 protein]] (PMID 33396024)
- Lapatinib inhibits the reaction [[sodium arsenite results in increased abundance of Arsenic] which results in increased expression of CXCL8 mRNA] (PMID 33396024)
- Lapatinib inhibits the reaction [[sodium arsenite results in increased abundance of Arsenic] which results in increased secretion of CXCL8 protein] (PMID 33396024)
- CYP1A1 protein results in increased metabolism of Lapatinib (PMID 37788138)
- CYP3A4 protein results in increased metabolism of Lapatinib (PMID 26958860, 33259822, 37788138)
- [CYP3A4 protein results in increased metabolism of Lapatinib] which results in increased activity of NFE2L2 protein (PMID 26958860)
- [CYP3A4 protein results in increased metabolism of Lapatinib] which results in increased expression of HMOX1 mRNA (PMID 26958860)
- [CYP3A4 protein results in increased metabolism of Lapatinib] which results in increased expression of NQO1 mRNA (PMID 26958860)
- [CYP3A4 protein results in increased metabolism of Lapatinib] which results in increased expression of SOD1 mRNA (PMID 26958860)
- [CYP3A4 protein results in increased metabolism of Lapatinib] which results in increased expression of SOD2 mRNA (PMID 26958860)
- CYP3A5 protein inhibits the reaction [Lapatinib results in increased expression of H2AX protein] (PMID 37788138)
- CYP3A5 protein results in increased metabolism of Lapatinib (PMID 26958860, 37788138)
- [CYP3A5 protein results in increased metabolism of Lapatinib] which results in increased activity of NFE2L2 protein (PMID 26958860)
- CYP3A7 protein inhibits the reaction [Lapatinib results in increased expression of H2AX protein] (PMID 37788138)
- CYP3A7 protein results in increased metabolism of Lapatinib (PMID 37788138)
- EGFR protein affects the susceptibility to Lapatinib (PMID 28739874)
- KRAS protein affects the reaction [EGFR protein affects the susceptibility to Lapatinib] (PMID 28739874)
- Lapatinib inhibits the reaction [EGFR protein binds to MAPK12 protein] (PMID 28739874)
- Lapatinib inhibits the reaction [EGFR protein binds to PTPN3 protein] (PMID 28739874)
- Lapatinib promotes the reaction [pirfenidone inhibits the reaction [EGFR protein binds to MAPK12 protein]] (PMID 28739874)
- Lapatinib promotes the reaction [pirfenidone inhibits the reaction [EGFR protein binds to PTPN3 protein]] (PMID 28739874)
- pirfenidone promotes the reaction [Lapatinib inhibits the reaction [EGFR protein binds to MAPK12 protein]] (PMID 28739874)
- pirfenidone promotes the reaction [Lapatinib inhibits the reaction [EGFR protein binds to PTPN3 protein]] (PMID 28739874)
- Bortezomib promotes the reaction [Lapatinib results in decreased phosphorylation of ERBB2 protein] (PMID 20701607)
- ERBB2 protein affects the reaction [Lapatinib results in decreased activity of MAPK1 protein] (PMID 25221644)
- ERBB2 protein affects the reaction [Lapatinib results in decreased activity of MAPK3 protein] (PMID 25221644)
- ERBB2 protein affects the reaction [Lapatinib results in decreased expression of MCM7 protein] (PMID 25221644)
- Lapatinib promotes the reaction [Bortezomib results in decreased phosphorylation of ERBB2 protein] (PMID 20701607)
- [Lapatinib results in decreased susceptibility to Lapatinib] which results in increased phosphorylation of ERBB2 protein (PMID 26643609)
- [Lapatinib co-treated with afimoxifene] results in decreased activity of ESR1 protein (PMID 15665275)
- AKT activator SC79 inhibits the reaction [Lapatinib inhibits the reaction [sodium arsenite results in increased expression of HIF1A protein]] (PMID 32890875)
- Lapatinib inhibits the reaction [bafilomycin A1 results in increased expression of HIF1A protein] (PMID 25981168)
- Lapatinib inhibits the reaction [concanamycin A results in increased expression of HIF1A protein] (PMID 25981168)
- Lapatinib inhibits the reaction [sodium arsenite results in increased expression of HIF1A protein] (PMID 32890875)
- SB 203580 inhibits the reaction [Lapatinib inhibits the reaction [sodium arsenite results in increased expression of HIF1A protein]] (PMID 32890875)
- Lapatinib inhibits the reaction [sodium arsenite results in increased phosphorylation of JAK2 protein] (PMID 32890875)
- KRAS protein results in decreased susceptibility to Lapatinib (PMID 28739874)
- Lapatinib inhibits the reaction [Bortezomib results in increased phosphorylation of MAPK1 protein] (PMID 20701607)
- Lapatinib inhibits the reaction [sodium arsenite results in increased phosphorylation of MAPK1 protein] (PMID 32890875)
- Lapatinib inhibits the reaction [Bortezomib results in increased phosphorylation of MAPK3 protein] (PMID 20701607)
- Lapatinib inhibits the reaction [sodium arsenite results in increased phosphorylation of MAPK3 protein] (PMID 32890875)
- [Lapatinib results in decreased susceptibility to Lapatinib] which results in increased phosphorylation of MTOR protein (PMID 26643609)
- Niclosamide inhibits the reaction [[Lapatinib results in decreased susceptibility to Lapatinib] which results in increased phosphorylation of MTOR protein] (PMID 26643609)
- 2-(4-nitrophenyl)-4-(4-fluorophenyl)-5-(4-pyridinyl)-1H-imidazole inhibits the reaction [Lapatinib results in increased cleavage of PARP1 protein] (PMID 29387217)
- AKT activator SC79 inhibits the reaction [Lapatinib inhibits the reaction [sodium arsenite results in decreased cleavage of PARP1 protein]] (PMID 32890875)
- [Lapatinib co-treated with bafilomycin A] results in increased cleavage of PARP1 protein (PMID 25981168)
- [Lapatinib co-treated with concanamycin A] results in increased cleavage of PARP1 protein (PMID 25981168)
- Lapatinib inhibits the reaction [sodium arsenite results in decreased cleavage of PARP1 protein] (PMID 32890875)
- SB 203580 inhibits the reaction [Lapatinib inhibits the reaction [sodium arsenite results in decreased cleavage of PARP1 protein]] (PMID 32890875)
- AKT activator SC79 inhibits the reaction [Lapatinib inhibits the reaction [sodium arsenite results in increased expression of PCNA protein]] (PMID 32890875)
- [Genistein co-treated with Lapatinib] affects the reaction [[sodium arsenite results in increased abundance of Arsenic] which affects the expression of PCNA protein] (PMID 33396024)
- Lapatinib inhibits the reaction [sodium arsenite results in increased expression of PCNA protein] (PMID 32890875)
- SB 203580 inhibits the reaction [Lapatinib inhibits the reaction [sodium arsenite results in increased expression of PCNA protein]] (PMID 32890875)
- AKT activator SC79 inhibits the reaction [Lapatinib inhibits the reaction [sodium arsenite results in increased expression of PTGS2 protein]] (PMID 32890875)
- Lapatinib inhibits the reaction [sodium arsenite results in increased expression of PTGS2 protein] (PMID 32890875)
- SB 203580 inhibits the reaction [Lapatinib inhibits the reaction [sodium arsenite results in increased expression of PTGS2 protein]] (PMID 32890875)
- Lapatinib inhibits the reaction [sodium arsenite results in increased phosphorylation of RAF1 protein] (PMID 32890875)
